A compound

[Properties]
Formula: C20H30O2
Exact mass: 302.2246
Mol weight: 302.45

This compound is 17abeta-Hydroxy-D-homoandrost-4-en-3-one.
KEGG compound C15318
Also called: D-Homotestosterone

[Cross-references]
PubChem: 17396315
NIKKAJI: J2.793.864G
